Ortholog: hemoglobin subunit alpha
KEGG ortholog K13822
Symbol: HBA

## Pathways
- African trypanosomiasis (map05143)
- Malaria (map05144)

## Diseases
- Thalassemia (H00228)
- Methemoglobinemia (H00235)
- Congenital polycythemia (H00236)
- Heinz body anemia (H02868)

## Functional classification
- KEGG Orthology (KO) > Brite Hierarchies > Protein families: signaling and cellular processes > Exosome
- Exosome > Exosomal proteins > Exosomal proteins of hepatic cells

## Genes in model organisms
- Homo sapiens (human): HBA1, HBA2
- Mus musculus (house mouse): Hba-a2, Hba-a1
- Rattus norvegicus (rat): Hba-a1, Hba-a3, Hba-a2
- Danio rerio (zebrafish): hbae1.3, hbaa1, hbae1.1, hbae3, hbba1.2, hbaa2, hbae5, hbae4, hbae1.2

## References
- Liebhaber SA et al. Cloning and complete nucleotide sequence of human 5'-alpha-globin gene. Proc Natl Acad Sci U S A 77:7054-8 (1980) PMID:6452630
- Mollan TL et al. The role of alpha-hemoglobin stabilizing protein in redox chemistry, denaturation, and hemoglobin assembly. Antioxid Redox Signal 12:219-31 (2010) doi:10.1089/ars.2009.2780
